MUC16
Organism: Homo sapiens
Identifier: Q8WXI7
Protein name: Mucin-16

Regulation collected from pathway and interaction resources:
Small molecules without a cited paper, each acts on MUC16: 148124, 2733526, 36462, 60700 [CancerDrugsDB]

Intercellular roles and location: cell surface, ecm, extracellular, intracellular, plasma membrane, plasma membrane transmembrane, secreted, transmembrane, transmembrane predicted